Type: protein
Organism: Homo sapiens

Curated causal relations that act on it:
IRF1 (Interferon regulatory factor 1) up-regulates the activity of [this protein] by binding.
  Evidence (PMID 11483597; Homo sapiens): We found that tyrosine phosphorylated ICSBP activates CYBB and NCF2 transcription, during late myeloid differentiation, by interacting with PU.1, IRF1 and CBP.

NCBP1 (Nuclear cap-binding protein subunit 1) up-regulates the activity of [this protein] by binding.
  Evidence (PMID 11483597; Homo sapiens, primary cell): we found that tyrosine phosphorylated ICSBP activates CYBB and NCF2 transcription, during late myeloid differentiation, by interacting with PU.1, IRF1 and CBP.

SPI1 (Transcription factor PU.1) up-regulates the activity of [this protein] by binding.
  Evidence (PMID 11483597; Homo sapiens, primary cell): We found that tyrosine phosphorylated ICSBP activates CYBB and NCF2 transcription, during late myeloid differentiation, by interacting with PU.1, IRF1 and CBP.

PTPN11 (Tyrosine-protein phosphatase non-receptor type 11) down-regulates the activity of [this protein] by dephosphorylation.
  Evidence (PMID 27769062; Homo sapiens): We found that Bcr-abl-induced, Shp2 dependent dephosphorylation of Icsbp impaired repression of GAS2 by this transcription factor.

TRIM21 (E3 ubiquitin-protein ligase TRIM21) down-regulates the quantity of [this protein] by ubiquitination.
  Evidence (PMID 28592884; Homo sapiens): From these results, we concluded that TRIM21 down-regulated [this protein] and enhanced the secretion of IL-12/23p40 in BD monocytes. [this protein] is ubiquitinated by TRIM21, which promotes secretion of IL-12/23p40 after TLR/IFN-γ stimulation xref .

Regulated entity: IRF8
Identifier: Q02556
Protein name: Interferon regulatory factor 8